Paracrine-mediated tumor enhancement and maintenance of glioma heterogeneity
Tumor heterogeneity is an active process maintained by a mutant EGFR-induced cytokine circuit in glioblastoma. Maria-del-Mar Inda, et al. Genes Dev. 2010 Aug 15;24(16):1731-1745. PMC2922502, Figure 7

Model of paracrine-mediated tumor enhancement and maintenance of glioma heterogeneity. (Top panel) Cells expressing ΔEGFR (stippled) secrete elevated levels of IL-6 family cytokines IL-6 and/or LIF, which promote the in vivo growth of cells with high levels of wtEGFR (dark grey), thus maintaining the heterogenic composition of the tumor. At the molecular level, IL-6 and LIF bind to their respective receptors, IL-6R and LIFR, which form oligomeric complexes with two or one subunits, respectively, of the common signal transducer gp130. Upon ligand binding, gp130 complexes recruit and activate JAK kinases (not shown), which phosphorylate gp130, LIFR, and STAT3 at Tyr705, inducing its transcriptional activation function. Activated gp130 interacts with and transactivates EGFR, leading to receptor-mediated signaling pathway activation (Akt and MAPK activation). (?) The participation of IL-6R and LIFR, as well as their ligands, in gp130:EGFR complexes has yet to be determined. Coordinate activation of STAT3, Akt, and MAPK enhance the survival and proliferation of cells expressing amplified wtEGFR.

Automatic matches of the figure's words to Homo sapiens gene names (unchecked): MAPK3, MAPK14, MAPK1, AKT2, LIF, AKT3, AKT1, MAPK9, IL6, STAT3, MAPK11, MAPK13, MAPK8, MAPK10, MAPK12
